Relations of Homo sapiens PROX1 in PhosphoSitePlus, through Pathway Commons

PROX1 has its phosphorylation controlled by PRKAA2 [PMID 20166139, 22617229, 23749302, 24117733, 24349301, 27251275 and 1 more]; PRKAB1 [PMID 20166139, 22617229, 23749302, 24117733, 24349301, 27251275 and 1 more].